Curated chemical-gene interactions, Comparative Toxicogenomics Database
Organism: Homo sapiens

The compound results in decreased activity of protein:
- CNTF (PMID 15748169)
- MTR (PMID 18472229)

The compound affects the expression of:
- PLA2G7 (PMID 21356620)

Interactions in context:
- the compound inhibits the reaction [CNTF protein results in increased phosphorylation of and results in increased activity of STAT1 protein] (PMID 15748169)
- the compound inhibits the reaction [CNTF protein results in increased phosphorylation of and results in increased activity of STAT3 protein] (PMID 15748169)

Effects on cell and tissue processes:
- the compound results in decreased cell population proliferation, in Leukocytes, Mononuclear (PMID 16119599)
- Sevoflurane inhibits the reaction [the compound results in decreased cell population proliferation], in Leukocytes, Mononuclear (PMID 16119599)
- [the compound co-treated with Propofol] affects regulation of heart rate, in Heart (PMID 17376251)
- [the compound co-treated with Sevoflurane] affects regulation of heart rate, in Heart (PMID 17376251)
- [Propofol co-treated with the compound] promotes the reaction [Isoproterenol results in increased regulation of heart rate], in Heart (PMID 12505938)
- the compound inhibits the reaction [Isoflurane results in increased vasoconstriction], in Forearm (PMID 7762854)
- the compound inhibits the reaction [Sevoflurane results in increased vasoconstriction], in Forearm (PMID 7762854)
- the compound promotes the reaction [Isoflurane results in increased vasodilation], in Cerebral Arteries (PMID 7880215)

Compound: Nitrous Oxide (MeSH D009609)
